Reaction: dATP + Cob(I)alamin <-> Triphosphate + 2'-Deoxy-5'-deoxyadenosylcobalamin (SABIO-RK)

Lactobacillus reuteri: cob(I)yrinic acid a,c-diamide adenosyltransferase (EC 2.5.1.17), cobA (Q50EJ2). Source: Structural and functional analyses of the human-type corrinoid adenosyltransferase (PduO) from Lactobacillus reuteri (PMID 17988155).
  - dATP + Cob(I)alamin => 2'-Deoxy-5'-deoxyadenosylcobalamin + Triphosphate; recombinant; pH 8, 37 °C; Km(dATP) 1.6e-06 ± 3e-08 M, concentration(dATP) 1e-06 to 0.001 M, concentration(Cob(I)alamin) 1e-07 to 1e-05 M, kcat/Km(dATP) 3300 ± 500 M^-1 s^-1, kcat 0.0051 ± 0.0007 s^-1